MNXR157667: Galactolipid galactosyltransferase(16:1(9Z)/16:0)

Reaction: 1,2-Diacyl-sn-glycerol(14:0/16:0) (MNXM1091498) + Digalactosyl-diacylglycerol(16:1(9Z)/16:0) (MNXM1092839) = 1,2-Diacyl-3-O-galactosyl-sn-glycerol(14:0/16:0) (MNXM1093362) + 1,2-Diacyl-3-O-galactosyl-sn-glycerol(16:1(9Z)/16:0) (MNXM1093366)
Not balanced or not checked.
Compounds:
- 1,2-Diacyl-sn-glycerol(14:0/16:0) (MNXM1091498; biggM:12dgr140160)
- Digalactosyl-diacylglycerol(16:1(9Z)/16:0) (MNXM1092839; biggM:dgdg1619Z160)
- 1,2-Diacyl-3-O-galactosyl-sn-glycerol(14:0/16:0) (MNXM1093362; biggM:mgdg140160)
- 1,2-Diacyl-3-O-galactosyl-sn-glycerol(16:1(9Z)/16:0) (MNXM1093366; biggM:mgdg1619Z160)

The same reaction in each source database:
- BiGG GGGT_HDE_PALM_1_h (Galactolipid galactosyltransferase(16:1(9Z)/16:0)): 1,2-Diacyl-sn-glycerol(14:0/16:0) + Digalactosyl-diacylglycerol(16:1(9Z)/16:0) = 1,2-Diacyl-3-O-galactosyl-sn-glycerol(14:0/16:0) + 1,2-Diacyl-3-O-galactosyl-sn-glycerol(16:1(9Z)/16:0)
